Organism: Onion yellows phytoplasma (strain OY-M)

Member: Acyl carrier protein, gene acpP (PAM_739), UniProt Q6YPI8
  Location: Cytoplasm
  Function: Carrier of the growing fatty acid chain in fatty acid biosynthesis.
  Evidence for the pathway: by sequence model

Pathway: fatty acid biosynthesis (lipid metabolism) in Onion yellows phytoplasma (strain OY-M).
